Relations of Homo sapiens trans-vaccenate(1-) in Recon X, through Pathway Commons
The pairs below are inferred automatically from reactions and complexes. Any citations are for those, not for the pair itself.

trans-vaccenate(1-) is produced from adenosine 5'-monophosphate [PMID 15292367].
trans-vaccenate(1-) is used to produce adenosine 5'-monophosphate [PMID 15292367].
trans-vaccenate(1-) reacts with coenzyme A(4-) [PMID 15292367].